MNXR148685: 1-alkyl-2-acetylglycerol O-acyltransferase

Reaction: CoA + a 2-acetyl-3-acyl-1-O-alkyl-sn-glycerol = an acyl-CoA + 1-O-alkyl-2-acetyl-sn-glycerol
Not balanced or not checked.
Compounds:
- CoA (MNXM727276; chebi:57287), C21H32N7O16P3S, charge -4, SMILES CC(C)(COP(=O)([O-])OP(=O)([O-])OC[C@H]1O[C@@H](N2C=NC3=C2N=CN=C3N)[C@H](O)[C@@H]1OP(=O)([O-])[O-])[C@@H](O)C(=O)NCCC(=O)NCCS
- a 2-acetyl-3-acyl-1-O-alkyl-sn-glycerol (MNXM739311; metacycM:1-O-ALKYL-2-ACETYL-3-ACYL-SN-GLYCEROL), C7H10O5*2, charge 0, SMILES [*]COC[C@H](COC([*])=O)OC(C)=O
- an acyl-CoA (MNXM729253; metacycM:ACYL-COA), C22H31N7O17P3S*, charge -4, SMILES [*]C(=O)SCCNC(=O)CCNC(=O)[C@H](O)C(C)(C)COP(=O)([O-])OP(=O)([O-])OC[C@H]1O[C@@H](N2C=NC3=C2N=CN=C3N)[C@H](O)[C@@H]1OP(=O)([O-])[O-]
- 1-O-alkyl-2-acetyl-sn-glycerol (MNXM730084; metacycM:1-O-ALKYL-2-ACETYL-SN-GLYCEROL), C6H11O4*, charge 0, SMILES [*]COC[C@H](CO)OC(C)=O
EC numbers: 2.3.1.125 (1-alkyl-2-acetylglycerol O-acyltransferase)

The same reaction in each source database:
- MetaCyc 2.3.1.125-RXN: an acyl-CoA + 1-O-alkyl-2-acetyl-sn-glycerol => a 2-acetyl-3-acyl-1-O-alkyl-sn-glycerol + coenzyme A
